A lipid-related gene of Danio rerio (LIPID MAPS Proteome Database).

Function: Associated with several classes of plasma lipoproteins, it mediates uptake of lipoproteins through its ability to interact with specific cell surface receptors.
Similarity: Belongs to the apolipoprotein A1/A4/E family. {ECO:0000305}.
Subcellular Location: Secreted.
Reactome pathways: Binding and Uptake of Ligands by Scavenger Receptors; Chylomicron-mediated lipid transport; Lipoprotein metabolism; Scavenging by Class A Receptors
GO function: lipid binding (IEA)
GO process: lipid transport (IEA); lipoprotein metabolic process (IEA)
GO component: extracellular region (IEA)
Domains: Apolipoprotein A/E

Name of this entry: apoeb, apolipoprotein Eb (Danio rerio).